# hsa-miR-550a-5p

Organism: Homo sapiens
Source: miRTarBase
Content: experimentally tested microRNA to target interactions; genes are those of the organism named

Repressed targets with strong evidence (2):
- CPEB4 (cytoplasmic polyadenylation element binding protein 4): Immunohistochemistry, Luciferase reporter assay, qRT-PCR, Western blot (site acagugaacauuuuuaggcacac); PMID 23145039
- RNF43 (ring finger protein 43): Western blot; PMID 25961913

Weak evidence from CLASH, PMID 23622248 (2):
- MT-CO1 (mitochondrially encoded cytochrome c oxidase I)
- WNK1 (WNK lysine deficient protein kinase 1)

Weak evidence from HITS-CLIP, PMID 19536157 (5):
CDT1 EHHADH SNX20 TMEM151B YTHDC1

Weak evidence from HITS-CLIP, PMID 23313552 (16):
RAD51, EXOSC2, GABPB1, B4GALT1, ZBTB8B, KIAA1328, DHODH, EEIG2, DCAF7, ZNF154, STX16, ZNF878, RAB13, LIMD1, NKRF, BPNT1

Weak evidence from HITS-CLIP, PMID 23824327 (21):
- CBS (cystathionine beta-synthase)
- DYRK1A (dual specificity tyrosine phosphorylation regulated kinase 1A)
- ELP6 (elongator acetyltransferase complex subunit 6)
- FRRS1 (ferric chelate reductase 1)
- GALNT2 (polypeptide N-acetylgalactosaminyltransferase 2)
- HAUS5 (HAUS augmin like complex subunit 5)
- HSPA12B (heat shock protein family A (Hsp70) member 12B)
- KCNJ11 (potassium inwardly rectifying channel subfamily J member 11)
- MED28 (mediator complex subunit 28)
- PCCB (propionyl-CoA carboxylase subunit beta)
- PCP4L1 (Purkinje cell protein 4 like 1)
- RBMS2 (RNA binding motif single stranded interacting protein 2)
- RD3 (RD3 regulator of GUCY2D)
- SLC38A7 (solute carrier family 38 member 7)
- SNAPC3 (small nuclear RNA activating complex polypeptide 3)
- STRIP2 (striatin interacting protein 2)
- TTC28 (tetratricopeptide repeat domain 28)
- UBXN7 (UBX domain protein 7)
- ZDHHC21 (zDHHC palmitoyltransferase 21)
- ZNF556 (zinc finger protein 556)
- ZNF561 (zinc finger protein 561)

Weak evidence from HITS-CLIP, PMID 28735896 (1):
- APLN (apelin)

Weak evidence from PAR-CLIP, PMID 20371350 (1):
- PABPC4L (poly(A) binding protein cytoplasmic 4 like)

Weak evidence from PAR-CLIP, PMID 21572407 (3):
- GDE1 (glycerophosphodiester phosphodiesterase 1)
- HNRNPDL (heterogeneous nuclear ribonucleoprotein D like)
- YIPF6 (Yip1 domain family member 6)

Weak evidence from PAR-CLIP, PMID 22012620 (5):
FOXH1, MYO3A, PSAPL1, SMC1A, SOX11

Weak evidence from PAR-CLIP, PMID 23446348 (25):
KLHL15 NT5C2 ZNF277 ISCA2 HSPE1-MOB4 ZDHHC18 ANKRD62 CLK4 EIF3F CPM NKAP RNF222 MKI67 TMEM59 QRFPR NINJ1 ABRAXAS1 PPP1R15B KCNK6 NPR1 KIF1C FMC1 MOB4 CDCA7 LSM11

Weak evidence from PAR-CLIP, PMID 23592263 (6):
- KLF6 (KLF transcription factor 6)
- NT5C1B (5'-nucleotidase, cytosolic IB)
- FZD6 (frizzled class receptor 6)
- NT5C1B-RDH14 (NT5C1B-RDH14 readthrough)
- ACTR1A (actin related protein 1A)
- YOD1 (YOD1 deubiquitinase)

Weak evidence from PAR-CLIP, PMID 24398324 (1):
SEMA4C

Weak evidence from PAR-CLIP, PMID 26701625 (3):
KLHL21, RPS6KB1, UNC5B

Weak evidence from PAR-CLIP, PMID 27292025 (4):
- ERCC1 (ERCC excision repair 1, endonuclease non-catalytic subunit)
- TMX2 (thioredoxin related transmembrane protein 2)
- ZNF394 (zinc finger protein 394)
- ZNF70 (zinc finger protein 70)
